# L21_leader regulon

Organism: Clostridium hiranonis DSM 13275
Source: RegPrecise 3
Regulator type: RNA regulatory element
Size: 3 genes in 1 operons
Method: comparative genomics reconstruction; positions are relative to the first gene's start codon

Regulated operons:
Operon rplU-ysxB-rpmA
  Element: AATAACTGTAATGCC... at -82 (score 31.3)
  rplU (CLOHIR_01973): LSU ribosomal protein L21p
  ysxB (CLOHIR_01974): FIG139598: Potential ribosomal protein
  rpmA (CLOHIR_01975): LSU ribosomal protein L27p

Biological process: Ribosome biogenesis
Regulator family: RF00559
Regulog: L21_leader - Clostridiaceae
